Drug group: Selective estrogen receptor modulator
KEGG drug group DG01621

Class
* Hormonal agent
* DG01619  Estrogen receptor antagonist/modulator

Members
* Raloxifene
* D08465  Raloxifene (INN)
* D02217  Raloxifene hydrochloride (JAN/USP)  <JP/US>
* D10606  Raloxifene hydrochloride hydrate (JAN)  <JP>
* D03062  Bazedoxifene acetate (JAN/USAN)  <JP>
* D04672  Lasofoxifene tartrate (JAN/USAN)
* D08958  Ospemifene (INN/USAN/BAN)  <US>
* D01161  Fulvestrant (JAN/USP/INN)  <JP/US>
* Giredestrant
* D11961  Giredestrant (USAN/INN)
* D12943  Giredestrant tartrate (JAN)
* D09834  Levormeloxifene fumarate (JAN)
* D10008  Fispemifene (USAN/INN)
* D12049  Camizestrant (JAN/USAN)
